Caption: These models assumed that infants suspected clinically to have occult brain malformations did not undergo Tier 3 testing. CMA = chromosomal microarray, UMS= urine metabolic screen, WES = targeted WES
Paper: A population-based cost-effectiveness study of early genetic testing in severe epilepsies of infancy. Katherine B. Howell, et al. Epilepsia. 2018 Jun;59(6):1177-1187. PMC5990455, F2
Pathway figure: A population-based cost-effectiveness study of early genetic testing in severe epilepsies of infancy
